# Plasma Cell Granuloma, Pulmonary
Organism: Homo sapiens
Source: DisGeNet, disease

Members (2):
ALK, PPFIBP1